S-adenosyl-L-methionine biosynthesis in Homo sapiens (Human)

Class: Amino-acid biosynthesis

Sub-pathway: S-adenosyl-L-methionine from L-methionine
Step 1 of 1: S-adenosylmethionine synthase isoform type-1, gene MAT1A, UniProt Q00266, EC 2.5.1.6
  L-methionine + ATP + H2O = S-adenosyl-L-methionine + phosphate + diphosphate [RHEA:21080] PMID:10677294
  Cofactors: Mg(2+), K(+)
  Function: Catalyzes the formation of S-adenosylmethionine from methionine and ATP. The reaction comprises two steps that are both catalyzed by the same enzyme: formation of S-adenosylmethionine (AdoMet) and triphosphate, and subsequent hydrolysis of the triphosphate.
  Evidence for the pathway: experimental (PMID:10677294)
Step 1 of 1: S-adenosylmethionine synthase isoform type-2, gene MAT2A, UniProt P31153, EC 2.5.1.6
  L-methionine + ATP + H2O = S-adenosyl-L-methionine + phosphate + diphosphate [RHEA:21080] PMID:10644686, PMID:23189196, PMID:25075345
  Cofactors: Mg(2+), K(+)
  Function: Catalyzes the formation of S-adenosylmethionine from methionine and ATP. The reaction comprises two steps that are both catalyzed by the same enzyme: formation of S-adenosylmethionine (AdoMet) and triphosphate, and subsequent hydrolysis of the triphosphate.
  Evidence for the pathway: experimental (PMID:10644686, PMID:23189196, PMID:25075345)
Step 1 of 1: Methionine adenosyltransferase 2 subunit beta, gene MAT2B, UniProt Q9NZL9
  Function: Regulatory subunit of S-adenosylmethionine synthetase 2, an enzyme that catalyzes the formation of S-adenosylmethionine from methionine and ATP. Regulates MAT2A catalytic activity by changing its kinetic properties, increasing its affinity for L-methionine (PubMed:10644686, PubMed:23189196, PubMed:25075345). Can bind NADP (in vitro) (PubMed:23189196, PubMed:23425511).
  Evidence for the pathway: experimental (PMID:10644686, PMID:23189196, PMID:25075345)
